MNXR144441: dopamine beta-monooxygenase

Reaction: L-dehydroascorbic acid + 4-(Trifluoromethyl)phenylethanolamine + H2O = 4-(Trifluoromethyl)phenethylamine + H(+) + L-ascorbate + O2
Mass and charge balanced.
EC numbers: 1.14.17.1 (dopamine beta-monooxygenase)

The same reaction in each source database:
- SABIO-RK 6892: O2 + L-Ascorbate + 4-(Trifluoromethyl)phenethylamine = H2O + Dehydroascorbate + 4-(Trifluoromethyl)phenylethanolamine
